A drug group

Class:
- Antineoplastic
- DG01918  Tyrosine kinase inhibitor
- DG01917  Receptor tyrosine kinase inhibitor
- Metabolizing enzyme substrate
- DG01633  CYP3A/CYP3A4 substrate
- Transporter substrate
- DG01665  ABCB1 substrate

This drug group is Lenvatinib.
KEGG drug group DG01362

Members:
- D09919  Lenvatinib (USAN/INN)
- D09920  Lenvatinib mesylate (USAN); Lenvatinib mesilate (JAN)  <JP/US>

Comment:
- ATC code: L01EX08
